Reaction: Lyxulose (MNXM1371094) + H(+) (MNXM1) + ATP (MNXM3) = ADP (MNXM40333) + L-Xylulose 1-phosphate (MNXM738645)
Mass and charge balanced.
Compounds:
- Lyxulose (MNXM1371094; chebi:165240), C5H10O5, charge 0, SMILES OCC1(O)OC[C@H](O)[C@H]1O
- H(+) (MNXM1; mnx:PROTON), H, charge 1, SMILES [H+]
- ATP (MNXM3; chebi:30616), C10H12N5O13P3, charge -4, SMILES NC1=NC=NC2=C1N=CN2[C@@H]1O[C@H](COP(=O)([O-])OP(=O)([O-])OP(=O)([O-])[O-])[C@@H](O)[C@H]1O
- ADP (MNXM40333; chebi:456216), C10H12N5O10P2, charge -3, SMILES NC1=NC=NC2=C1N=CN2[C@@H]1O[C@H](COP(=O)([O-])OP(=O)([O-])[O-])[C@@H](O)[C@H]1O
- L-Xylulose 1-phosphate (MNXM738645; keggC:C06441), C5H11O8P, charge 0, SMILES O=P(O)(O)OCC1(O)OC[C@H](O)[C@H]1O

The same reaction in each source database:
- KEGG: ATP + L-Xylulose <=> ADP + L-Xylulose 1-phosphate

Names: ATP:L-xylulose 1-phosphotransferase; rhamnulokinase
EC numbers: 2.7.1.5 (rhamnulokinase)
Source identifiers: KEGG R01902
MetaNetX MNXR151800
